Curated chemical-gene interactions, Comparative Toxicogenomics Database
Organism: Daphnia magna

The compound results in decreased expression of mRNA:
- ACE, ACE2, ACTG1, ADH, APOLPP, ART2B, CNTNAP1, CPA1, CPA2, CTRL, CTSD, EGR_01475, GGT1, GLB1, HPD, JHE, LIP1, MAN2B1, MIB2, MOXD1, NCAPD2_1, NELFB, PNLIP, PYROXD2, SEC14L2_2, TSP_12149, YKT6 (PMID 24038158)

The compound results in increased expression of mRNA:
- BGRP4, C1QL4A, CHIT1, KLP54D (PMID 24038158)

Effects on cell and tissue processes:
- the compound results in decreased lipid biosynthetic process (PMID 26747981)

Compound: Methoprene (MeSH D008726)
